A human disease entry

Genes:
* MAP3K7 (mitogen-activated protein kinase kinase kinase 7)

This disease is Cardiospondylocarpofacial syndrome.
KEGG disease H02226
Also called: Forney syndrome
Category: Congenital malformation

Cardiospondylocarpofacial (CSCF) syndrome is characterized by growth retardation, dysmorphic facial features, brachydactyly with carpal-tarsal fusion and extensive posterior cervical vertebral synostosis, cardiac septal defects with valve dysplasia, and deafness with inner ear malformations. It has been reported that mutations in MAP3K7, encoding TGF-beta-activated kinase 1 (TAK1), cause this disease.

Classification:
* Human diseases in ICD-11 classification > 20 Developmental anomalies > Multiple developmental anomalies or syndromes > LD2H  Syndromic genetic deafness

Cross-references:
* ICD-11: LD2H.Y
* MeSH: C537269
* OMIM: 157800

References:
* Le Goff C et al. Heterozygous Mutations in MAP3K7, Encoding TGF-beta-Activated Kinase 1, Cause Cardiospondylocarpofacial Syndrome. Am J Hum Genet 99:407-13 (2016) doi:10.1016/j.ajhg.2016.06.005
